Ortholog: uncharacterized protein
KEGG ortholog K07109

[Genes in model organisms]
* Escherichia coli K-12 MG1655: ytfJ
